TLR6 (toll-like receptor 6)
Signalling relations curated in SPIKE. Organism: Homo sapiens.

Member of: TLR2:TLR6 (complex)
Interacts with: BTK [PMID 12724322]